Automatic matches of the figure's words to Homo sapiens gene names (unchecked): WDFY2, VAMP3, STX4

Caption: Model schematic. (A) Inactive dendritic cells restrict VAMP3-positive (PNRC) vesicle movement and/or complexing with STX4 through the formation of a WDFY2–VAMP3 complex. (B) LPS stimulation primes the cell for IL-6 secretion, via the phosphorylation of VAMP3 at serine 44, disrupting the VAMP3–WDFY2 complex. VAMP3-positive vesicles then move to the plasma membrane, enabling VAMP3 to complex with STX4. (C) Newly synthesised IL-6 is trafficked through the biosynthetic trafficking pathway to the PNRC, through which it is secreted in a VAMP3-dependent manner. The appearance of IL-6-positive VAMP3-negative vesicles obscures the polarised delivery of IL-6-positive VAMP3-positive vesicles to the plasma membrane
Paper: Phosphorylation of VAMP3 couples IL-6 exocytosis to dendritic cell activation. Tongxiang Chen, et al. J Cell Sci. 2025 Oct 1;138(19). PMC12579954, F4
Pathway figure: Model schematic
